# ABCC4
Organism: Homo sapiens
Identifier: O15439
Protein name: ATP-binding cassette sub-family C member 4

Regulation collected from pathway and interaction resources:
NFE2L2 (Nuclear factor erythroid 2-related factor 2) induces transcription of ABCC4 [ExTRI, Pavlidis2021; PMID 17668877, 20395535]
NR1H4 (Bile acid receptor) represses transcription of ABCC4 [ExTRI, JASPAR, TRRUST, DoRothEA confidence A; PMID 21296199, 22291955]
AHR (Aryl hydrocarbon receptor) induces transcription of ABCC4 [ExTRI, Pavlidis2021; PMID 20395535]
FOXP3 (Forkhead box protein P3) regulates transcription of ABCC4 [HTRIdb; PMID 20554955]
Transcription factors without a cited paper, each regulates transcription of ABCC4: MYC [JASPAR, RegNetwork, TRED, DoRothEA confidence C]
Transcription factors without a cited paper, each induces transcription of ABCC4: TP53 [RegNetwork, TFactS, TRED, DoRothEA confidence D]
hsa-miR-124-3p targets the mRNA of ABCC4 [miRTarBase; PMID 33946595]
Small molecules without a cited paper, each acts on ABCC4: 126941, 2723601, 31703, 3385, 5291, 60838, 6253 [CancerDrugsDB]

Intercellular roles and location: cell surface, intracellular, plasma membrane, receptor, transmembrane, transporter